Occurrence, Focal Seizure leads to Increased, glutamate
Key event relationship 1890, AOP-Wiki
Upstream event: Occurrence, Focal Seizure
Downstream event: Increased, glutamate

Taxa (evidence): rat (high), human (low), guinea pig (moderate)
Life stages: All life stages (high)
Sex: Unspecific (high)

Part of:
- Acetylcholinesterase Inhibition Leading to Neurodegeneration (AOP 281)

Description:
The initial focal seizure starts by increasing the firing rate of neurons in a specific area. This is characterized by changes in membrane potential (Turski et al., 1986). Cholinergic nerve agents cause an increase in spontaneous excitatory postsynaptic currents (sEPSC) leading to increased release of glutamate and activation of N-methyl-D-aspartate receptors (NMDARs) (Lallement et al., 1991, Miller, 2015). This response happens quickly after the initial focal seizure and is then sustained for a longer period of time (McDonough and Shih, 1997).

Evidence collection:
Evidence was collected in multiple ways: literature searches of external databases, review of related KEs and KERS in the AOPWiki, and consultation with experts. Extensive literature searches were conducted in Scopus, Pubmed, and Google Scholar using keywords applicable to each KE, with an initial focus on zebrafish data to then focusing on rat data. Related KEs and KERs in the AOPWiki were also reviewed for relevant evidence and their sources. The “snowball method” was used to find additional articles, i.e., relevant citations within an article were obtained if they provided additional evidence. EndNote reference managing software was used to store results from the literature searches and when possible, a pdf of the manuscript was attached to each record. Papers were reviewed and categorized by whether they contained data to support one or more parts of the AOP. An Excel spreadsheet was used to record reviewed papers and any information worth noting.

Weight of evidence:
Seizure activity has been shown to cause glutamate release (Lallement et al., 1991). Glutamate is the main excitatory transmitter in the brain and spinal cord, where it activates both ionotropic and metabotropic receptors (Kandel et al., 2013).

Biological plausibility:
Glutamate (Glu) release into the synaptic cleft is primarily caused by excitatory glutamatergic neurons, however there is evidence showing astrocytes releasing glutamate through a calcium-dependent process (Nedergaard et al., 2002). A mechanism explaining how astrocytes release glutamate is not well defined, but it could be released through exocytosis (Nedergaard et al., 2002). When focal seizures start, the firing of glutamatergic neurons releases glutamate (Lallement et al., 1991). While the change in spiking activity of individual neurons at seizure onset appears to be heterogenous, there is an apparent increase in neuronal firing rate in some populations of neurons (Truccolo et al., 2011).

Empirical evidence:
- Exposure to nerve agents that induce seizures also increases free glutamate levels. Rats that did not experience seizures also did not have increased free glutamate levels (Lallement et al., 1991)
- Experiments on rats have indicated delayed changes in free glutamate levels after seizure onset, indicating that the activity is in response to seizure activity, not initializing it (McDonough and Shih, 1997).

Uncertainties and inconsistencies:
There is not yet an explanation for the mechanisms behind glutamate release in response to seizure activity. Animals that developed seizure activity in response to sarin (aka GB) versus VX intoxication showed increasing extracellular glutamate and no changes in extracellular glutamate, respectively (O’Donnell et al., 2011).

Quantitative understanding:
The papers in the table below present electroencephalogram (EEG) data from timepoint 0 onwards through local injection of seizure-inducing compounds. Focal seizures can be seen to occur in EEG where there is activity localized between a set or sets of electrodes while normal activity continues in the remaining electrodes (Britton et al., 2016). Additionally, the full spectrum of the EEG is not published, and one would need to contact the author.
Table 1. Summary of available quantitative data describing changes in glutamate (Glu) due to focal seizure. 4-AP = 4-aminopyridine; ACh = acetylcholine; Ala = alanine; Asp = aspartate; GABA = gamma aminobutyric acid; Gln = glutamine, Gly = glycine, Tau = taurine.
Upstream Focal Seizure | Downstream Glutamate Release | Brief Summary | Species / Model | Reference | |
|
EEG activity (intracranial) | Extracellular Glu level profile through an electrochemical biosensor based on H2O2 production. (Entorhinal cortex) | Induction of seizure activity through administration of 4-AP into the entorhinal cortex. | Adult male Wistar rats (250-300g) | Morales-Villagrán et al. (2008) | |
EEG activity (ECoG). Seizure severity score over time. | Glutamate diasylate levels measured over time - microdialysis (hippocampus) | Induced seizure activity through intrahippocampal administration of pilocarpine and monitored EEG activity. Additionally measured various neurotransmitter concentrations including Glu and GABA. | Male albino Wistar rats (270-320g) | Meurs et al. (2008) | |
EEG activity (intracranial) | Glutamate diasylate levels measured over time - microdialysis (hippocampus) | Induced seizure activity through administration of bicuculline, electrical stimulation, or 4-AP, and performed simultaneous EEG recording. | Adult male Wistar rats (250-350g) | Medina-Ceja et al. (2015) | |
EEG activity (intracranial) | Glutamate diasylate levels measured over time - microdialysis (Hippocampus CA1) | Induction of seizure activity through administration of 4-AP into the hippocampal CA1 region and performed simultaneous microdialysis. | Adult male Wistar rats (200-250g) | Peña and Tapia (1999) | |
EEG activity (intracranial) | Glutamate diasylate levels measured over time - microdialysis (hippocampus and striatum) | Induced seizure activity through administration of 4-AP, simultaneous microdialysis in either hippocampus or entorhinal cortex, which measured Glu, Gln, Gly, Tau, and Ala | Adult male Wistar rats (240-260g) | Medina-Ceja et al. (2000) | |
EEG activity (attached to skull surface) | Glutamate diasylate levels measured over time - microdialysis (striatum) | Induced seizure activity with AChE inhibitors sarin (GB) or VX with simultaneous microdialysis in striatum which included neurotransmitters Glu, ACh, Asp, and GABA. | Male Hartley Guinea Pigs (250-350g) | O’Donnell et al. (2011) | |

Taxonomic applicability:
This relationship has been demonstrated in rats, and human toxicity through this pathway has also been indicated (King and Aaron, 2015).

References:
Britton, J. W., Frey, L. C., Hopp, J. L., Korb, P., Koubeissi, M. Z., Lievens, W. E., Pestana-Knight, E. M. & St. Louis, E. K. 2016. In: ST. LOUIS, E. K. & FREY, L. C. (eds.) Electroencephalography (EEG): An Introductory Text and Atlas of Normal and Abnormal Findings in Adults, Children, and Infants. Chicago: American Epilepsy Society Copyright ©2016 by American Epilepsy Society.
Kandel, E., Schwartz, J., Jessell, T., Siegelbaum, S. & Hudspeth, A. J. 2013. Synaptic Integration in the Central Nervous System. Principles of Neural Science, Fifth Edition. Blacklick, United States: McGraw-Hill Publishing.
King, A. M. & Aaron, C. K. 2015. Organophosphate and Carbamate Poisoning. Emergency Medicine Clinics of North America, 33, 133-151. DOI: 10.1016/j.emc.2014.09.010.
Lallement, G., Carpentier, P., Collet, A., Pernot-Marino, I., Baubichon, D. & Blanchet, G. 1991. Effects of soman-induced seizures on different extracellular amino acid levels and on glutamate uptake in rat hippocampus. Brain Research, 563, 234-240. DOI: 10.1016/0006-8993(91)91539-D.
McDonough, J. H., Jr. & Shih, T. M. 1997. Neuropharmacological mechanisms of nerve agent-induced seizure and neuropathology. Neurosci Biobehav Rev, 21, 559-79. DOI: 10.1016/s0149-7634(96)00050-4.
Medina-Ceja, L., Morales-Villagrán, A. & Tapia, R. 2000. Action of 4-aminopyridine on extracellular amino acids in hippocampus and entorhinal cortex: a dual microdialysis and electroencehalographic study in awake rats. Brain Res Bull, 53, 255-62. DOI: 10.1016/s0361-9230(00)00336-1.
Medina-Ceja, L., Pardo-Peña, K., Morales-Villagrán, A., Ortega-Ibarra, J. & López-Pérez, S. 2015. Increase in the extracellular glutamate level during seizures and electrical stimulation determined using a high temporal resolution technique. BMC Neurosci, 16, 11. DOI: 10.1186/s12868-015-0147-5.
Meurs, A., Clinckers, R., Ebinger, G., Michotte, Y. & Smolders, I. 2008. Seizure activity and changes in hippocampal extracellular glutamate, GABA, dopamine and serotonin. Epilepsy Res, 78, 50-9. DOI: 10.1016/j.eplepsyres.2007.10.007.
Miller, S. L. 2015. The Efficacy of LY293558 in Blocking Seizures and Associated Morphological, and Behavioral Alterations Induced by Soman in Immature Male Rats and the Role of the M1 Muscarinic Acetylcholine Receptor in Organophosphate Induced Seizures. Doctor of philosophy in the neuroscience graduate program Doctoral dissertation, Uniformed Services University.
Morales-Villagrán, A., Medina-Ceja, L. & López-Pérez, S. J. 2008. Simultaneous glutamate and EEG activity measurements during seizures in rat hippocampal region with the use of an electrochemical biosensor. J Neurosci Methods, 168, 48-53. DOI: 10.1016/j.jneumeth.2007.09.005.
Nedergaard, M., Takano, T. & Hansen, A. J. 2002. Beyond the role of glutamate as a neurotransmitter. Nature Reviews Neuroscience, 3, 748-755. DOI: 10.1038/nrn916.
O’Donnell, J. C., McDonough, J. H. & Shih, T.-M. 2011. In vivo microdialysis and electroencephalographic activity in freely moving guinea pigs exposed to organophosphorus nerve agents sarin and VX: analysis of acetylcholine and glutamate. Archives of Toxicology, 85, 1607-1616. DOI: 10.1007/s00204-011-0724-z.
Peña, F. & Tapia, R. 1999. Relationships among seizures, extracellular amino acid changes, and neurodegeneration induced by 4-aminopyridine in rat hippocampus: a microdialysis and electroencephalographic study. J Neurochem, 72, 2006-14. DOI: 10.1046/j.1471-4159.1999.0722006.x.
Truccolo, W., Donoghue, J. A., Hochberg, L. R., Eskandar, E. N., Madsen, J. R., Anderson, W. S., Brown, E. N., Halgren, E. & Cash, S. S. 2011. Single-neuron dynamics in human focal epilepsy. Nat Neurosci, 14, 635-41. DOI: 10.1038/nn.2782.
Turski, L., Cavalheiro, E. A., Sieklucka-Dziuba, M., Ikonomidou-Turski, C., Czuczwar, S. J. & Turski, W. A. 1986. Seizures produced by pilocarpine: neuropathological sequelae and activity of glutamate decarboxylase in the rat forebrain. Brain Res, 398, 37-48. DOI: 10.1016/0006-8993(86)91247-3.